A lipid-related gene of Danio rerio (LIPID MAPS Proteome Database).

Similarity: Belongs to the annexin family.
Similarity: Contains 6 annexin repeats.
GO function: calcium-dependent phospholipid binding (IEA); calcium ion binding (IEA)
Domains: Annexin; Annexin repeat, conserved site; AnnexinVI; Annexin_repeat

This is anxa6, annexin A6 (Danio rerio).